EC 1.14.13.251: glycine betaine monooxygenase (BRENDA)
MetaCyc pathways: glycine betaine degradation III

Shao, Y.; Guo, L.; Zhang, Y.; Yu, H.; Zhao, B.; Pang, H.; Lu, W. Glycine betaine monooxygenase, an unusual Riesketype oxygenase system, catalyzes the oxidative N-demethylation of glycine betaine in Chromohalobacter salexigens DSM 3043 (2018), Appl. Environ. Microbiol., 84, e00377-18 .
Organisms: Chromohalobacter salexigens, Chromohalobacter salexigens DSM 3043
Protein: bmoB (Q1QYU6), bmoA (Q1QYU7) (Q1QYU6 i.e. oxidoreductase FAD-binding protein BmoB, Q1QYU7 i.e. Rieske (2Fe-2S) protein BmoA) [Chromohalobacter salexigens, Chromohalobacter salexigens DSM 3043]
Natural substrates and products: glycine betaine + NADH + H+ + O2 -> N,N-dimethylglycine + formaldehyde + NAD+ + H2O [Chromohalobacter salexigens, Chromohalobacter salexigens DSM 3043]; glycine betaine + NADPH + H+ + O2 -> N,N-dimethylglycine + formaldehyde + NADP+ + H2O [Chromohalobacter salexigens, Chromohalobacter salexigens DSM 3043]; FMN is the most favored electron acceptor for BmoB compared with FAD and riboflavin [Chromohalobacter salexigens, Chromohalobacter salexigens DSM 3043]
Cofactors: FAD (each BmoB monomer contains one FAD molecule) [Chromohalobacter salexigens]; NAD+ [Chromohalobacter salexigens]; NADH (NADH is the preferred electron donor over NADPH) [Chromohalobacter salexigens]; NADPH (NADH is the preferred electron donor over NADPH) [Chromohalobacter salexigens]
Metals and ions: Iron (contents of iron and acid-labile sulfide in the purified enzyme are 1.88 mol and 1.76 mol per mol BmoB) [Chromohalobacter salexigens]
KM: 0.0439 mM for NADH (cosubstrate FAD, pH 7,25°C) [Chromohalobacter salexigens]; 0.258 mM for NADPH (cosubstrate FAD, pH 7,25°C) [Chromohalobacter salexigens]
kcat: 0.35 s-1 for NADPH (cosubstrate FAD, pH 7,25°C) [Chromohalobacter salexigens]; 0.9 s-1 for NADH (cosubstrate FAD, pH 7,25°C) [Chromohalobacter salexigens]
Function: evolution (BmoA belongs to group V of the Rieske nonheme iron oxygenase family) [Chromohalobacter salexigens]; metabolism (in the presence of BmoB, NADH, and flavin, BmoA can aerobically degrade glycine betaine to dimethylglycine with the concomitant production of formaldehyde. BmoA exhibits strict substrate specificity for glycine betaine, and its demethylation activity is stimulated by Fe2+) [Chromohalobacter salexigens]; physiological function (enzyme is involved in a degradation pathway of glycine betaine. Escherichia coli expressing Bmoa/BmoB accumulates dimethylglycine. BmoB is an NADH-dependent flavin reductase with one noncovalently bound flavin adenine dinucleotide (FAD) as its prosthetic group) [Chromohalobacter salexigens]
Subunits: tetramer (3 * 52500, subunit BmoA, plus 1 * 47700, subunit BmoB, SDS-PAGE) [Chromohalobacter salexigens]
Molecular weight: 45100 Da (subunit BmoB, gel filtration) [Chromohalobacter salexigens]; 154800 Da (subunit BmoA, gel filtration) [Chromohalobacter salexigens]
Storage: BmoA-His6 solution is very unstable and maintains no more than 10% residual activity when stored for 2 weeks at -40°C in elution buffer with no addition of enzyme stabilizer [Chromohalobacter salexigens]; His6-BmoB is stable for at least 2 weeks when stored at -40°C in elution buffer with no addition of enzyme stabilizer [Chromohalobacter salexigens]
Cloning: expression in Escherichia coli [Chromohalobacter salexigens]
Names used: BmoA [Chromohalobacter salexigens]; BmoB [Chromohalobacter salexigens]; Csal_1004 [Chromohalobacter salexigens]; Csal_1005 [Chromohalobacter salexigens]

Wargo, M.; Szwergold, B.; Hogan, D. Identification of two gene clusters and a transcriptional regulator required for Pseudomonas aeruginosa glycine betaine catabolism (2008), J. Bacteriol., 190, 2690-2699 .
Organisms: Pseudomonas aeruginosa
Function: physiological function (PA5410 gene encodes a protein with homology to the large subunit of bacterial hydroxylating dioxygenases. The PA5411 gene encodes a probable flavin adenine dinucleotide-binding ferrodoxin reductase. A strain lacking the genes A5410/PA5411 is defective in growth on choline or glycine betaine but can grow on dimethylglycine. When grown in minimal medium with glucose or pyruvate as the sole carbon source, the growth rate of the mutant strain is indistinguishable from wild-type. The PA5410 and PA5411 genes are also necessary for the utilization of choline and glycine betaine as sole nitrogen sources but are not required for the utilization dimethylglycine, sarcosine, or lysine)
Expression: up-regulated (expression is induced by growth on glycine betaine or dimethylglycine as sole nitrogen sources)
Names used: GbcA; GbcB; PA5410; PA5411

Li, S.; Yu, X.; Beattie, G.A. Glycine betaine catabolism contributes to Pseudomonas syringae tolerance to hyperosmotic stress by relieving betaine-mediated suppression of compatible solute synthesis (2013), J. Bacteriol., 195, 2415-2423 .
Organisms: Pseudomonas syringae
Function: physiological function (deletion of the GbcAB betaine catabolism genes reduces osmotolerance at a high osmolarity. At high osmolarity, the mutant lacking GbcAB accumulates high betaine levels and low endogenous solutes and exhibits reduced expression of the solute synthesis genes. The GbcAB mutant and a mutant deficient in the synthesis of the compatible solutes NAGGN and trehalose exhibit similar reductions in osmotolerance and also in fitness on bean leaves. Activation of betaine catabolism at high osmotic stress results, in part, from induction of transcriptional activator GbdR)
Expression: betaine catabolism is subject to partial repression by succinate under hyperosmotic stress conditions, in contrast to strong repression in the absence of stress